FAS generates an endogenous ligand for PPARA in liver
Lipoexpediency: de novo lipogenesis as a metabolic signal transmitter. Irfan J. Lodhi, et al. Trends Endocrinol Metab. ;22(1):1-8. PMC3011046, F2

FAS generates an endogenous ligand for PPARα in liver. FAS, a homodimer, synthesizes palmitate, which is converted to a CoA species that is incorporated into diacylglycerol (DAG). CDP-choline is generated by the sequential actions of CK (choline kinase) and CCT (CTP:phosphocholine cytidylyltransferase), enzymes in the Kennedy pathway of phosphatidylcholine synthesis. DAG and CDP-choline are converted by the ER protein choline-ethanolamine phosphotransferase-1 (CEPT1) to 1-palmitoyl-2-oleoyl-sn-glycerol-3-phosphocholine. This phosphatidylcholine species binds to PPARα, which forms a heterodimer with RXR to activate gene expression.

Text mining of the figure suggests these Homo sapiens genes: FAS, NHS, CEPT1, PPARA
